Regulon: cusR regulon
Species: Escherichia coli str. K-12 substr. MG1655
Database: Abasy Atlas
Regulator gene: b0571, DNA-binding transcriptional activator CusR

Activated targets (12):
- cusS (b0570), CusS sensory histidine kinase: strong evidence
- cusR (b0571), CusR: strong evidence
- cusA (b0575), copper / silver efflux system - membrane subunit: strong evidence
- cusC (b0572), copper / silver efflux system - outer membrane porin: strong evidence
- cusB (b0574), copper / silver  efflux system - membrane fusion protein: strong evidence
- yedX (b1970), conserved protein: strong evidence
- cusF (b0573), copper / silver efflux system - periplasmic binding protein and metallochaperone: strong evidence
- cyoA (b0432), cytochrome bo terminal oxidase subunit II: weak evidence
- cyoC (b0430), cytochrome bo terminal oxidase subunit III: weak evidence
- cyoB (b0431), cytochrome bo terminal oxidase subunit I: weak evidence
- cyoE (b0428), heme O synthase: weak evidence
- cyoD (b0429), cytochrome bo terminal oxidase subunit IV: weak evidence
